A KEGG ortholog group

[Functional classification]
- KEGG Orthology (KO) > Not Included in Pathway or Brite > Unclassified: signaling and cellular processes > Cell growth

Name of this ortholog: spore coat-associated protein S
KEGG ortholog K06337
Symbol: cotS

[Genes in model organisms]
- Bacillus subtilis subsp. subtilis 168: cotS

[References]
- Takamatsu H et al. Assembly of the CotSA coat protein into spores requires CotS in Bacillus subtilis. FEMS Microbiol Lett 174:201-6 (1999) doi:10.1111/j.1574-6968.1999.tb13569.x
